Organism: Staphylococcus epidermidis (strain ATCC 35984 / DSM 28319 / BCRC 17069 / CCUG 31568 / BM 3577 / RP62A)

Sub-pathway: phosphatidylglycerol from CDP-diacylglycerol
Step 1 of 2: CDP-diacylglycerol--glycerol-3-phosphate 3-phosphatidyltransferase, gene pgsA (SERP0850), UniProt Q5HPQ8, EC 2.7.8.5
  a CDP-1,2-diacyl-sn-glycerol + sn-glycerol 3-phosphate = a 1,2-diacyl-sn-glycero-3-phospho-(1'-sn-glycero-3'-phosphate) + CMP + H(+) [RHEA:12593]
  Location: Cell membrane; Multi-pass membrane protein

Pathway: phosphatidylglycerol biosynthesis (phospholipid metabolism) in Staphylococcus epidermidis (strain ATCC 35984 / DSM 28319 / BCRC 17069 / CCUG 31568 / BM 3577 / RP62A).
